A compound

## Properties
  Formula: C18H27NO2
  Exact mass: 289.2042
  Mol weight: 289.41

The compound described above: Dyclonine
KEGG compound C07881

## Comment
  Same as: D07881

## Cross-references
  CAS: 586-60-7
  PubChem: 10083
  PDB-CCD: N8R[PDBj]
  NIKKAJI: J6.738E
